Proposed mechanisms leading to the neurotoxicity in hyperhomocysteinemia (hHcy) + ischemia-reperfusion insult (IRI) conditions
Effect of Methionine Diet on Time-Related Metabolic and Histopathological Changes of Rat Hippocampus in the Model of Global Brain Ischemia. Maria Kovalska, et al. Biomolecules. 2020 Aug;10(8):1128. PMC7465067, Scheme 1

Proposed mechanisms leading to the neurotoxicity in hyperhomocysteinemia (hHcy) + ischemia-reperfusion insult (IRI) conditions. HHcy followed by IRI induced neurotoxicity lead to the dysregulation in redox balance, lipoperoxidation and protein oxidation, secretory pathway Ca2+/Mn2+-ATPase dysfunction and activation of MAPK p38 which was detected in the selective vulnerable cells followed by an increased FluoroJade-C and TUNEL (terminal deoxynucleotidyl transferase dUTP nick end labeling) cell positivity. These combined conditions were associated with histone hyperacetylation, increased BBB permeability, astrocyte changes and cognitive decline as well. (↑): increased number of cells and/or activity; (↓): decreased number of cells and/or activity [,,,,,,,,].

Automatic matches of the figure's words to Homo sapiens gene names (unchecked): MAPK14, MAPK11, MAPK13, MAPK12, MAPK3, MAPK8, MAPK1, MAPK9, MAPK10
